SORBS2: pathway-derived functional interactions
Reactome functional interaction network. Organism: Homo sapiens.

- SORBS2 is acted on by [expression control] FOXA1.